Organism: Homo sapiens

Regulation collected from pathway and interaction resources:
IL10 (Interleukin-10) activates [this gene product] [BioGRID, CellCall, CellTalkDB, DIP, DLRP, EMBRACE, Fantom5, Guide2Pharma, HINT, HPMR, HPRD, InnateDB, IntAct, Kirouac2010, Lit-BM-17, Ramilowski2015, SIGNOR, SPIKE, STRING, SignaLink3, UniProt, Wang, connectomeDB2020, iTALK, scConnect; PMID 10231374, 11485736, 11717514, 12974481, 7759550, 8248239, 8897595, 15837194, 20462497, 8120391, 10788470, 12513909, 33737461, 9568901, 10347215, 26260587, 11591769, 17145710, 17208301, 21071413, 23331499, 19161426]
IL10RB (Interleukin-10 receptor subunit beta) acts on [this gene product] [Cellinker, HINT, HPMR, HPRD, Wang; PMID 23769803, 33737461, 9312047, 15985167]
JAK1 (Tyrosine-protein kinase JAK1) activates [this gene product] [BioGRID, HINT, HPRD, HPRD-phos, InnateDB, Li2012, PhosphoPoint, PhosphoSite, RLIMS-P, SIGNOR, iPTMnet, phosphoELM; PMID 12374810, 10433356, 12133952]
IL22 (Interleukin-22) activates [this gene product] [CellCall, CellTalkDB, Fantom5, HPMR, Ramilowski2015, Wang, connectomeDB2020, iTALK; PMID 58985, 10875937]
TYK2 (Non-receptor tyrosine-protein kinase TYK2) acts on [this gene product] [HPRD, PhosphoNetworks, PhosphoPoint, PhosphoSite, iPTMnet, phosphoELM; PMID 10433356]
Signalling regulators without a cited paper, each inhibits [this gene product]: CBL, CBLB, CBLC, PTPN6, SOCS1, SOCS2, SOCS3, SOCS4, SOCS5, SOCS7 [Wang]
ARNT (Aryl hydrocarbon receptor nuclear translocator) induces transcription of [this gene product] [GOA; PMID 29454749]
FOXP3 (Forkhead box protein P3) regulates transcription of [this gene product] [HTRIdb; PMID 20554955]
Phosphorylation at Tyr446 by TYK2 [HPRD, KEA, PhosphoNetworks, PhosphoSite, phosphoELM; PMID 10433356]; JAK1 [HPRD, KEA, Li2012, PhosphoSite, RLIMS-P, SIGNOR, phosphoELM; PMID 10433356]
Phosphorylation at Tyr496 by TYK2 [HPRD, KEA, PhosphoNetworks, PhosphoSite, phosphoELM; PMID 10433356]; JAK1 [HPRD, KEA, Li2012, PhosphoSite, SIGNOR, phosphoELM; PMID 10433356]
Binding partners, no direction known: BTRC [HINT, HuRI, IntAct; PMID 22087322, 32296183]

Intercellular roles and location: adhesion, cell adhesion, cell surface, extracellular, intracellular, plasma membrane, plasma membrane transmembrane, receptor, transmembrane, transmembrane predicted
SIGNOR pathways: Macrophage polarization; Multiple sclerosis; SARS-CoV CYTOKINE STORM; iCAF signaling in PDAC
SignaLink pathways: JAK/STAT

Target: IL10RA
Identifier: Q13651
Protein name: Interleukin-10 receptor subunit alpha